4-Vinylcatechol
KEGG compound C06224
Also called: 3,4-Dihydroxystyrene

[Properties]
  Formula: C8H8O2
  Exact mass: 136.0524
  Mol weight: 136.15

[Reactions]
  Caffeate <=> 3,4-Dihydroxystyrene + CO2 (R03367, EC 4.1.1.102)

[Pathways]
  Phenylpropanoid biosynthesis (map00940)

[Classification]
  Phytochemical compounds > Phenylpropanoids > Monolignols > Caffeate derivatives

[Cross-references]
  PubChem: 8467
  ChEBI: 1390
  J-GLOBAL: J136.559B
